Pathway figure: Mediterranean Diet as a Therapeutic Strategy for Hypertension and Cardiovascular Health
Paper: Mediterranean Diet as a Therapeutic Strategy for Hypertension and Cardiovascular Health. Situmbeko Liweleya, et al. Int J Hypertens. 2025;2025(NA). PMC12695416, F4
Automatic matches of the figure's words to Homo sapiens gene names (unchecked): SIRT4, SIRT3, SIRT5, PDC, SIRT1

Caption: Illustrates the mechanisms by which naringin protects against oxidative stress and mitochondrial damage by activating the AMPKα/Sirt1 signaling pathway, which upregulates eNOS activity, thereby restoring mitochondrial Ca2+ balance, reducing the production of ROS, and increasing the production of NO, hence ameliorating endothelial damage. AMPKα/Sirt1, AMP-activated protein kinase alpha/Sirtuin 1; AMP, adenosine monophosphate; ATP, adenosine triphosphate; BP, blood pressure; eNOS, endothelial nitric oxide synthase; NO, nitric oxide; ROS, reactive oxygen species; ACE, angiotensin-converting enzyme; RAAS, renin–angiotensin–aldosterone system
